SLC2A7 (Homo sapiens): relations recorded in Recon X
Pathway Commons derived these pairs by rule from the database's reactions. Any PMIDs belong to those reactions, and may not test the pair.

SLC2A7 catalyses a step that follows the step catalysed by AMY1A [PMID 385176, 890964, 1701966, 2182619, 2656669, 3103217 and 26 more]; AMY1B [PMID 385176, 890964, 1701966, 2182619, 2656669, 3103217 and 26 more]; AMY1C [PMID 385176, 890964, 1701966, 2182619, 2656669, 3103217 and 26 more]; AMY2A [PMID 385176, 890964, 1701966, 2182619, 2656669, 3103217 and 26 more]; AMY2B [PMID 385176, 890964, 1701966, 2182619, 2656669, 3103217 and 26 more]; FASN [PMID 1701966, 2182619, 2656669, 3103217, 3109378, 3170580 and 24 more]; GANC [PMID 1701966, 2182619, 2656669, 3103217, 3170580, 3399500 and 25 more]; GBA1 [PMID 1701966, 2182619, 2656669, 3103217, 3170580, 3399500 and 24 more]; LCT [PMID 1701966, 2182619, 2656669, 3103217, 3170580, 3399500 and 24 more]; LYZL1 [PMID 385176, 890964, 1701966, 2182619, 2656669, 3103217 and 26 more]; MGAM [PMID 1560017, 1634504, 1695905, 1701966, 2182619, 2656669 and 28 more]; PGGHG [PMID 1701966, 2182619, 2656669, 3103217, 3170580, 3399500 and 23 more]; PYGB [PMID 1701966, 2182619, 2656669, 3103217, 3170580, 3346228 and 24 more]; PYGL [PMID 1701966, 2182619, 2656669, 3103217, 3170580, 3346228 and 24 more]; PYGM [PMID 1701966, 2182619, 2656669, 3103217, 3170580, 3346228 and 24 more]; SI [PMID 1560017, 1634504, 1695905, 1701966, 2182619, 2656669 and 28 more]; SLC2A1 [PMID 1701966, 2182619, 2656669, 3103217, 3170580, 3399500 and 24 more]; SLC3A1 [PMID 1701966, 2182619, 2656669, 3103217, 3170580, 3399500 and 23 more]; SLC3A2 [PMID 1701966, 2182619, 2656669, 3103217, 3170580, 3399500 and 23 more]; SLC5A1 [PMID 1701966, 2182619, 2656669, 3103217, 3170580, 3399500 and 25 more]; SLC5A10 [PMID 1372904, 1415574, 1701966, 2182619, 2656669, 3103217 and 32 more]; SLC5A12 [PMID 1372904, 1415574, 1701966, 2182619, 2656669, 3103217 and 32 more]; SLC5A2 [PMID 1372904, 1415574, 1701966, 2182619, 2656669, 3103217 and 32 more]; SLC5A3 [PMID 1372904, 1415574, 1701966, 2182619, 2656669, 3103217 and 32 more]; SLC5A9 [PMID 1372904, 1415574, 1634504, 1695905, 1701966, 2182619 and 36 more].
SLC2A7 catalyses a step that follows the step catalysed by SLC7A9 [PMID 1701966, 2182619, 2656669, 3103217, 3170580, 3399500 and 23 more]; SORD [PMID 1634504, 1695905, 1701966, 2182619, 3399500, 8419132 and 10 more]; TREH [PMID 1701966, 2182619, 2656669, 3103217, 3170580, 3399500 and 25 more].
SLC2A7 catalyses a step that precedes the step catalysed by ACO1 [PMID 1701966, 2182619, 2656669, 3103217, 3170580, 3399500 and 27 more]; ACO2 [PMID 1701966, 2182619, 2656669, 3103217, 3170580, 3399500 and 27 more]; ACSL1 [PMID 1701966, 2182619, 2656669, 3103217, 3170580, 3399500 and 27 more]; ACSL3 [PMID 1701966, 2182619, 2656669, 3103217, 3170580, 3399500 and 27 more]; ACSL4 [PMID 1701966, 2182619, 2656669, 3103217, 3170580, 3399500 and 27 more]; ACSL5 [PMID 1701966, 2182619, 2656669, 3103217, 3170580, 3399500 and 27 more]; ACSS1 [PMID 1634504, 1695905, 1701966, 2182619, 3399500, 7061426 and 13 more]; ACSS2 [PMID 1634504, 1695905, 1701966, 2182619, 3399500, 7061426 and 13 more]; ACSS3 [PMID 1634504, 1695905, 1701966, 2182619, 3399500, 7061426 and 13 more]; AKR1A1 [PMID 1701966, 2182619, 2656669, 3103217, 3170580, 3399500 and 25 more]; AKR1B1 [PMID 1701966, 2182619, 2656669, 3103217, 3170580, 3399500 and 25 more]; AKR7A2 [PMID 1701966, 2182619, 2656669, 3103217, 3170580, 3399500 and 25 more]; AMY1A [PMID 385176, 890964, 1701966, 2182619, 2656669, 3103217 and 26 more]; AMY1B [PMID 385176, 890964, 1701966, 2182619, 2656669, 3103217 and 26 more]; AMY1C [PMID 385176, 890964, 1701966, 2182619, 2656669, 3103217 and 26 more]; AMY2A [PMID 385176, 890964, 1701966, 2182619, 2656669, 3103217 and 26 more]; AMY2B [PMID 385176, 890964, 1701966, 2182619, 2656669, 3103217 and 26 more]; FASN [PMID 1701966, 2182619, 2656669, 3103217, 3109378, 3170580 and 24 more]; HK1 [PMID 1634504, 1695905, 1701966, 2182619, 2656669, 3103217 and 26 more]; HK2 [PMID 1634504, 1695905, 1701966, 2182619, 2656669, 3103217 and 26 more]; HK3 [PMID 1634504, 1695905, 1701966, 2182619, 2656669, 3103217 and 26 more]; HKDC1 [PMID 1634504, 1695905, 1701966, 2182619, 2656669, 3103217 and 26 more]; KHK [PMID 1634504, 1695905, 1701966, 2182619, 3399500, 8419132 and 9 more]; LYZL1 [PMID 385176, 890964, 1701966, 2182619, 2656669, 3103217 and 26 more]; SLC27A2 [PMID 1701966, 2182619, 2656669, 3103217, 3170580, 3399500 and 27 more].
SLC2A7 catalyses a step that precedes the step catalysed by SLC2A1 [PMID 1701966, 2182619, 2656669, 3103217, 3170580, 3399500 and 24 more]; SLC5A1 [PMID 1701966, 2182619, 2656669, 3103217, 3170580, 3399500 and 25 more]; SLC5A10 [PMID 1372904, 1415574, 1701966, 2182619, 2656669, 3103217 and 32 more]; SLC5A12 [PMID 1372904, 1415574, 1701966, 2182619, 2656669, 3103217 and 32 more]; SLC5A2 [PMID 1372904, 1415574, 1701966, 2182619, 2656669, 3103217 and 32 more]; SLC5A3 [PMID 1372904, 1415574, 1701966, 2182619, 2656669, 3103217 and 32 more]; SLC5A9 [PMID 1372904, 1415574, 1634504, 1695905, 1701966, 2182619 and 36 more].
SLC2A7 controls transport of the chemical D-fructose [PMID 1634504, 1695905, 1701966, 2182619, 3399500, 8419132 and 11 more]; D-glucopyranose [PMID 1701966, 2182619, 2656669, 3103217, 3170580, 3399500 and 23 more].